insecticidal crystal protein, Bacillus Thuringiensis
Mus musculus, Comparative Toxicogenomics Database, MeSH C030956

Effects on cell and tissue processes:
- insecticidal crystal protein, Bacillus Thuringiensis results in decreased positive regulation of proteasomal protein catabolic process, in Intestines (PMID 26030844)
- insecticidal crystal protein, Bacillus Thuringiensis results in increased positive regulation of protein import, in RAW 264.7 Cells (PMID 26030844)
- insecticidal crystal protein, Bacillus Thuringiensis results in increased positive regulation of protein import, in Bone Marrow, Macrophages, Cells, Cultured (PMID 26030844)
- insecticidal crystal protein, Bacillus Thuringiensis results in increased positive regulation of protein import, in Fibroblasts, Cells, Cultured (PMID 26030844)
- insecticidal crystal protein, Bacillus Thuringiensis results in increased positive regulation of protein import, in Intestines, Peyer's Patches, Antigen-Presenting Cells (PMID 26030844)
